# COX10
Organism: Homo sapiens
Identifier: Q12887
Protein name: Protoheme IX farnesyltransferase, mitochondrial

Regulation collected from pathway and interaction resources:
1. AR (Androgen receptor) regulates transcription of COX10 [HTRIdb; PMID 20610535]
2. FOXP3 (Forkhead box protein P3) regulates transcription of COX10 [HTRIdb; PMID 20554955]

Intercellular roles and location: intracellular, transmembrane